Candidate Homo sapiens genes, from OCR of the figure and alias matching: DHFR, MTRR, HLA-DRB1, BHMT, MTHFR, BAD, CBS

Caption: Overview of one-carbon metabolism. OCM-related metabolites are indicated by rectangular boxes, with the folate cycle in green, the choline metabolic pathway in blue, the methionine cycle in red, and the transsulfuration pathway in yellow. Other vitamins are shown in orange, and amino acids and others are shown in purple. The filled rectangular boxes indicate OCM-related metabolites measured in this study. Each arrow represents a biochemical reaction, and the dotted rectangle on the arrow is labeled with the first letter of the enzyme catalyzing the reaction. Abbreviations: 5-MTHF, 5-methyltetrahydrofolate; B12, cobalamin/methylcobalamin; B2, riboflavin; B6, pyridoxal phosphate (pyridoxine/pyridoxal/pyridoxamine); BAD, betaine aldehyde dehydrogenase; BHMT, betaine–homocysteine methyltransferase; CBS, cystationine-β synthase; CHD, choline dehydrogenase; CSE, cystathionine γ-lyase; Cys, cysteine; DMG, dimethylglycine; FA, folic acid; Hcy, homocysteine; MAT, methionine adenosyltransferase; MS, methionine synthase; MTHFR, methylenetetrahydrofolate reductase; MTRR, methionine synthase reductase; SAH, S-adenosylhomocysteine; SAHH, S-adenosylhomocysteine hydrolase; SAM, S-adenosylmethionine; SHMT, serine hydroxymethyltransferase; THF, tetrahydrofolate. This metabolism diagram is reprinted from our previous paper [8]
Paper: Longitudinal Analysis of One-Carbon Metabolism-Related Metabolites in Maternal and Cord Blood of Japanese Pregnant Women. Yoshinori Kubo, et al. Nutrients. 2024 Jun;16(11). PMC11174998, F1
Pathway figure: One-carbon metabolism
